Organism: Homo sapiens
Source: PhosphoSitePlus regulatory sites

Modified sites with a known effect (2):
- T5 phosphorylation: ___MDFPtISRSPSG | function: molecular association, regulation | process: cell growth, induced | protein binding: HIF1AN (induced) | PMID 24164895
- S7 phosphorylation: _MDFPTIsRSPSGPP | function: molecular association, regulation | process: cell growth, induced | protein binding: HIF1AN (induced) | PMID 24164895

Protein: APBA3 (amyloid beta precursor protein binding family A member 3)
Protein type: Motility/polarity/chemotaxis
UniProt: O96018
